Estrogens
Danio rerio, Comparative Toxicogenomics Database, MeSH D004967

Effects on cell and tissue processes:
- Estrogens affects locomotory behavior (PMID 29078070)
